2-heptanone
Uraba lugens, Comparative Toxicogenomics Database, MeSH C011917

Effects on cell and tissue processes:
- [2-heptanone results in increased sensory perception of chemical stimulus] which results in increased positive regulation of neuronal action potential, in Sensilla, Olfactory Receptor Neurons (PMID 25937382)
- 2-heptanone results in increased sensory perception of chemical stimulus, in Sensilla, Olfactory Receptor Neurons (PMID 25937382)
